Organism: Bacillus subtilis 168
Source: SubtiWiki

Genes in order:
1. citS (BSU_07580): two-component sensor kinase
2. citT (BSU_07590): two-component response regulator
3. yflP (BSU_07600): unknown

Operon: citS to yflP operon
